Caption: The polyol pathway and aldose reductase: mechanisms of cataractogenesis
Paper: Macronutrient Intake and Cataract Incidence Among Koreans Aged 60 and Older: A Cross-Sectional Study Using 2015–2017 Korea National Health and Nutrition Examination Survey Data. Jiyoung Choi, et al. Clin Nutr Res. 2025 Jul;14(3). PMC12321496, F2
Pathway figure: Polyol pathway and aldose reductase: mechanisms of cataractogenesis
